Organism: Rattus norvegicus
Source: PhosphoSitePlus regulatory sites

Modified sites with a known effect (3):
- K163 acetylation: AAKLVSEkLASYQAA | domain Myc_N | process: carcinogenesis, induced; cell growth, induced | PMID 37852796
- K172 acetylation: ASYQAARkDSTSLSP | domain Myc_N | process: carcinogenesis, induced; cell growth, induced; apoptosis, inhibited; cell adhesion, inhibited | PMID 37852796
- K337 acetylation: RKDYPAAkRAKLDSG | domain Myc_N | function: protein stabilization | note: K149, K158, or K323 had only a moderately increased half-life | PMID 37852796

Protein: Myc (MYC proto-oncogene, bHLH transcription factor)
Protein type: DNA-binding; Nucleolus; Oncoprotein; Transcription factor
UniProt: P09416
